One subsystem of  (BioModels MODEL2408040003), a genome-scale metabolic model of an unnamed organism: 1 reaction and 1 gene.

- dTDPglucose → H2O + dTDP 4 dehydro 6 deoxy D glucose in the cytosol. dTDPglucose 4,6-dehydratase (EC 4.2.1.46), encoded by LdBPK_262240.

Subsystem: *Streptomycin Biosynthesis